Pathway figure: CD40 signaling regulates angiogenesis
Paper: Giving blood: a new role for CD40 in tumorigenesis. Stephan Bergmann, et al. J Exp Med. 2006 Oct 30;203(11):2409-2412. PMC2118122, Figure 1
Automatic matches of the figure's words to Homo sapiens gene names (unchecked): PGF, VEGFD, VEGFB, CD40, CD40LG, VEGFA, KRAS, VEGFC, NRAS, HRAS

Caption: CD40 signaling regulates angiogenesis. (A) CD40-induced signaling pathway in endothelial cells. Interaction of CD40L with CD40 on the surface of endothelial cells results in activation of the Ras signaling pathway. Ras associates with PI3 to induce the expression of VEGF, which in turn stimulates angiogenesis. Platelets are likely to be a major, but not unique, source of CD40L (see The two faces of CD40). (B) Platelets induce neoangiogenesis. Activation of platelets causes them to release a soluble form of CD40L, which can bind CD40 on the surface of endothelial cells. Stimulation of CD40 on endothelial cells activates them and, in a tumor, leads to neovascularization of the tumor. The antiplatelet drug Clopidogrel blocks CD40L secretion by platelets and thereby inhibits neovascularization.
